A KEGG ortholog group

[Pathways]
ABC transporters (map02010)

[Functional classification]
KEGG Orthology (KO) > Brite Hierarchies > Protein families: signaling and cellular processes > Transporters
Transporters > ABC transporters, prokaryotic type > Metallic cation, iron-siderophore and vitamin B12 transporters > Iron/zinc/manganese/copper transporter

This ortholog is iron/zinc/manganese/copper transport system ATP-binding protein.
KEGG ortholog K11706
Symbol: mtsB

[Cross-references]
COG: COG1121
TC: 3.A.1.15.6

[References]
Sun X et al. Lipoprotein MtsA of MtsABC in Streptococcus pyogenes primarily binds ferrous ion with bicarbonate as a synergistic anion. FEBS Lett 582:1351-4 (2008) doi:10.1016/j.febslet.2008.03.020
Janulczyk R et al. MtsABC is important for manganese and iron transport, oxidative stress resistance, and virulence of Streptococcus pyogenes. Infect Immun 71:2656-64 (2003) doi:10.1128/IAI.71.5.2656-2664.2003
Janulczyk R et al. Identification and characterization of a Streptococcus pyogenes ABC transporter with multiple specificity for metal cations. Mol Microbiol 34:596-606 (1999) doi:10.1046/j.1365-2958.1999.01626.x
